Pathway figure: Calcium cycling proteins and heart failure: mechanisms and therapeutics
Paper: Calcium cycling proteins and heart failure: mechanisms and therapeutics. Andrew R. Marks. J Clin Invest. 2013 Jan 2;123(1):46-52. PMC3533269, Figure 1

Caption: EC coupling in the heart starts with depolarization of the T tubule, which activates voltage-gated L-type Ca2+ channels (LTCCs) in the plasma membrane. Ca2+ influx via LTCCs triggers Ca2+ release from the SR via RyR2 (SR Ca2+ release channel). During systole, the free intracellular Ca2+ concentration increases ten-fold from ∼100 nM to ∼1 μM, which enables muscle contraction. The β-AR signaling pathway can increase the Ca2+ transient by activating the trigger (LTCC), release (RyR2), and uptake (SERCA/phospholamban [SERCA/PLN]) pathways. Catecholamine activation of β-ARs allows for the activation of adenylate cyclase (AC), mediated by specific G proteins (Gs), and the generation of cAMP, which in turn activates PKA. Relaxation occurs after intracellular Ca2+ is pumped out of the cytoplasm by SERCA2a, which is regulated by phospholamban. In addition, Ca2+ is extruded from the cell by the sarcolemmal NCX. RyR2 is a macromolecular complex comprised of four RyR2 monomers, PP1-spinophilin, PP2A-PR130, PKA-PDE4D3-mAKAP, calstabin2, CaMKII, and calmodulin. Calsequestrin regulates luminal SR free Ca2+, and junctin and triadin help maintain the integrity of the T tubule–SR junction. β-ARK, β-AR kinase.
